Curated chemical-gene interactions, Comparative Toxicogenomics Database
Organism: Mus musculus

The compound affects the folding of protein:
- Ahr (PMID 12527811)

Interactions in context:
- the compound inhibits the reaction [Tetrachlorodibenzodioxin binds to and affects the localization of AHR protein] (PMID 10101030)
- the compound inhibits the reaction [Tetrachlorodibenzodioxin results in increased degradation of AHR protein] (PMID 10101030)
- the compound inhibits the reaction [Lipopolysaccharides results in increased expression of TNF] (PMID 18720166)

Compound: Flavones (MeSH D047309)
